MNXR186174: reaction in the MetaNetX namespace

Reaction: NADP(+) + H2O = O2 + NADPH + tryptamine
Not balanced or not checked.
Compounds:
- NADP(+) (MNXM5; chebi:58349), C21H25N7O17P3, charge -3, SMILES NC(=O)C1=CC=C[N+]([C@@H]2O[C@H](COP(=O)([O-])OP(=O)([O-])OC[C@H]3O[C@@H](N4C=NC5=C4N=CN=C5N)[C@H](OP(=O)([O-])[O-])[C@@H]3O)[C@@H](O)[C@H]2O)=C1
- H2O (WATER; mnx:WATER), H2O, charge 0, SMILES [H]O[H]
- O2 (MNXM735438; chebi:15379), O2, charge 0, SMILES O=O
- NADPH (MNXM738702; chebi:57783), C21H26N7O17P3, charge -4, SMILES NC(=O)C1=CN([C@@H]2O[C@H](COP(=O)([O-])OP(=O)([O-])OC[C@H]3O[C@@H](N4C=NC5=C4N=CN=C5N)[C@H](OP(=O)([O-])[O-])[C@@H]3O)[C@@H](O)[C@H]2O)C=CC1
- tryptamine (MNXM806; chebi:57887), C10H13N2, charge 1, SMILES [NH3+]CCC1=CNC2=CC=CC=C12

The same reaction in each source database:
- ModelSEED rxn45221: NADPH + O2 + Tryptamine = H2O + NADP
